# 5-Chloro-2-hydroxymuconic semialdehyde + H+ <=> 2-Hydroxymuconate semialdehyde + Cl-
KEGG reaction R05504

[Equation]
5-Chloro-2-hydroxymuconic semialdehyde + H+ <=> 2-Hydroxymuconate semialdehyde + Cl-

[Compounds]
H+ (C00080, H)
2-Hydroxymuconate semialdehyde (C00682, C6H6O4)
Cl- (C00698, Cl)
5-Chloro-2-hydroxymuconic semialdehyde (C07089, C6H5ClO4)

[Substrate-product pairs]
2-Hydroxymuconate semialdehyde / 5-Chloro-2-hydroxymuconic semialdehyde (RC01400)

[Pathways]
Chlorocyclohexane and chlorobenzene degradation (map00361)
Metabolic pathways (map01100)
Microbial metabolism in diverse environments (map01120)

[Enzymes]
(EC 1.97.1.-)

[Comment]
5-chloro-2-hydroxymuconic semialdehyde dehalogenase
